Reaction: diphosphate (MNXM11) + AMP (MNXM728294) + CITRATE-LYASE (MNXM730566) = acetate (MNXM26) + ATP (MNXM3) + HOLO-CITRATE-LYASE (MNXM728737)
Mass and charge balanced.
Compounds:
- diphosphate (MNXM11; chebi:33019), HO7P2, charge -3, SMILES [H]OP(=O)([O-])OP(=O)([O-])[O-]
- AMP (MNXM728294; chebi:456215), C10H12N5O7P, charge -2, SMILES NC1=NC=NC2=C1N=CN2[C@@H]1O[C@H](COP(=O)([O-])[O-])[C@@H](O)[C@H]1O
- CITRATE-LYASE (MNXM730566; seedM:cpd22526), C31H47N8O22P3S*2, charge -2, SMILES [*][NH2+][C@@H](COP(=O)([O-])OC[C@H]1O[C@H](O[C@@H]2[C@H](O)[C@@H](COP(=O)([O-])OP(=O)([O-])OCC(C)(C)[C@@H](O)C(=O)NCCC(=O)NCCSC(C)=O)O[C@H]2N2C=NC3=C(N)N=CN=C32)[C@H](O)[C@@H]1O)C([*])=O
- acetate (MNXM26; chebi:30089), C2H3O2, charge -1, SMILES CC(=O)[O-]
- ATP (MNXM3; chebi:30616), C10H12N5O13P3, charge -4, SMILES NC1=NC=NC2=C1N=CN2[C@@H]1O[C@H](COP(=O)([O-])OP(=O)([O-])OP(=O)([O-])[O-])[C@@H](O)[C@H]1O
- HOLO-CITRATE-LYASE (MNXM728737; seedM:cpd27220), C29H45N8O21P3S*2, charge -2, SMILES [*][NH2+][C@@H](COP(=O)([O-])OC[C@H]1O[C@H](O[C@@H]2[C@H](O)[C@@H](COP(=O)([O-])OP(=O)([O-])OCC(C)(C)[C@@H](O)C(=O)NCCC(=O)NCCS)O[C@H]2N2C=NC3=C(N)N=CN=C32)[C@H](O)[C@@H]1O)C([*])=O

The same reaction in each source database:
- ModelSEED: ATP + Acetate + HOLO-CITRATE-LYASE = PPi + AMP + H+ + CITRATE-LYASE

Names: [citrate (pro-3S)-lyase] ligase
EC numbers: 6.2.1.22 ([citrate (pro-3S)-lyase] ligase)
Source identifiers: ModelSEED rxn48418
MetaNetX MNXR187989
